4-Hydroxy-L-threonine
KEGG compound C06056
Also called: Hydroxythreonine

[Properties]
* Formula: C4H9NO4
* Exact mass: 135.0532
* Mol weight: 135.12

[Reactions]
* Pyridoxine <=> 1-Deoxy-D-xylulose + 4-Hydroxy-L-threonine (R01913)
* O-Phospho-4-hydroxy-L-threonine + H2O <=> 4-Hydroxy-L-threonine + Orthophosphate (R05086, EC 4.2.3.1)
* 4-Hydroxy-L-threonine <=> 3-Aminopropane-1,2-diol + CO2 (R05087, EC 4.1.1.-)

[Pathways]
* Vitamin B6 metabolism (map00750)

[Cross-references]
* CAS: 21768-45-6
* PubChem: 8326
* PDB-CCD: TH6[PDBj]
* NIKKAJI: J694.566J
